Reaction: UDPgalactose + 5-Hydroxy-L-lysine <-> UDP + Procollagen 5-(D-galactosyl)-L-lysine (SABIO-RK)
Pathways: Lysine degradation; Metabolic pathways; Other types of O-glycan biosynthesis
KEGG Reaction: R03380